Pathway: UDP-N-acetyl-alpha-D-glucosamine biosynthesis
Organism: Prochlorococcus marinus (strain NATL2A)

Class: Nucleotide-sugar biosynthesis

Sub-pathway: N-acetyl-alpha-D-glucosamine 1-phosphate from alpha-D-glucosamine 6-phosphate (route II)
Step 2 of 2: Bifunctional protein GlmU, gene glmU (PMN2A_0047), UniProt Q46LT9, EC 2.7.7.23, 2.3.1.157
  alpha-D-glucosamine 1-phosphate + acetyl-CoA = N-acetyl-alpha-D-glucosamine 1-phosphate + CoA + H(+) [RHEA:13725]
  N-acetyl-alpha-D-glucosamine 1-phosphate + UTP + H(+) = UDP-N-acetyl-alpha-D-glucosamine + diphosphate [RHEA:13509]
  Cofactors: Mg(2+)
  Location: Cytoplasm
  Evidence for the pathway: by sequence model

Sub-pathway: UDP-N-acetyl-alpha-D-glucosamine from N-acetyl-alpha-D-glucosamine 1-phosphate
Step 1 of 1: Bifunctional protein GlmU, gene glmU (PMN2A_0047), UniProt Q46LT9, EC 2.7.7.23, 2.3.1.157
  alpha-D-glucosamine 1-phosphate + acetyl-CoA = N-acetyl-alpha-D-glucosamine 1-phosphate + CoA + H(+) [RHEA:13725]
  N-acetyl-alpha-D-glucosamine 1-phosphate + UTP + H(+) = UDP-N-acetyl-alpha-D-glucosamine + diphosphate [RHEA:13509]
  Cofactors: Mg(2+)
  Location: Cytoplasm
  Function: Catalyzes the last two sequential reactions in the de novo biosynthetic pathway for UDP-N-acetylglucosamine (UDP-GlcNAc). The C-terminal domain catalyzes the transfer of acetyl group from acetyl coenzyme A to glucosamine-1-phosphate (GlcN-1-P) to produce N-acetylglucosamine-1-phosphate (GlcNAc-1-P), which is converted into UDP-GlcNAc by the transfer of uridine 5-monophosphate (from uridine 5-triphosphate), a reaction catalyzed by the N-terminal domain.
  Evidence for the pathway: by sequence model
